Relations of Homo sapiens GATA2 in Comparative Toxicogenomics Database, through Pathway Commons
This database curates links between chemicals and genes. Its gene-to-gene pairs are inferred by rule, often only because both genes are linked to the same chemical, so the cited papers may not show a direct effect.

GATA2 changes the state of CXCL8 [PMID 29966605].
GATA2 controls expression of CDH5; CHRNA7 [PMID 18450646]; CXCL8 [PMID 29966605]; KLK3; SPN.
GATA2 has its expression controlled by CHRNA7 [PMID 18450646]; NOG [PMID 27188386].
GATA2 has its state changed by AKR1C3 [PMID 19010312, 22258452]; CGB3 [PMID 8263139, 22258452]; CGB5 [PMID 8263139, 22258452]; CGB8 [PMID 8263139, 22258452]; CYP2D6 [PMID 21402134, 37329354]; CYP2E1 [PMID 15051535, 37329354]; CYP3A4 [PMID 21402134, 37329354]; CYP3A5 [PMID 21402134, 37329354]; FSHB [PMID 8263139, 22258452]; LHB [PMID 8263139, 22258452]; MPO [PMID 1666626, 37329354]; PRL [PMID 2943108, 22258452].
GATA2 is affected by 17beta-hydroxy-5alpha-androstan-3-one [PMID 22258452]; 2-palmitoylglycerol [PMID 37199045]; 5-aza-2'-deoxycytidine [PMID 17185465, 27901495]; 5-chloro-7-iodoquinolin-8-ol [PMID 29966605]; 5-fluorouracil [PMID 31404653]; Aflatoxin B2 alpha [PMID 30157460]; Arsenic Trioxide [PMID 16360329, 26046465]; CGP 52608 [PMID 28238834]; Chebulinic acid [PMID 14769215]; Copper [PMID 24690739]; Enterolactone [PMID 19167446]; FR900359 [PMID 37730182]; Licochalcone B [PMID 33647349]; N(alpha)-methyl-L-tryptophan [PMID 31054353]; Nicotine [PMID 18450646]; Silver [PMID 26014281]; Tellimagrandin I [PMID 14757314]; U0126 [PMID 18450646]; all-trans-retinoic acid [PMID 15498508, 17138961, 18922099, 33167477]; aluminium sulfate (anhydrous) [PMID 15961160]; antimycin A [PMID 33512557]; aristolochic acid A [PMID 33212167]; azoxystrobin [PMID 33512557]; benzene-1,2,4-triol [PMID 21414390]; benzo[a]pyrene [PMID 27901495, 30157460, 31404653, 32234424].
GATA2 is affected by benzo[e]pyrene [PMID 30157460]; bisphenol A [PMID 25181051, 31536135, 34947998]; butanal [PMID 26079696]; butyric acid [PMID 14757314]; cadmium atom [PMID 35301059]; caffeine [PMID 35688186]; calcitriol [PMID 16002434]; chlorpyrifos [PMID 31404653]; cisplatin [PMID 27392435, 27594783]; copper(II) sulfate [PMID 19549813]; coumestrol [PMID 19167446]; curcumin [PMID 22258452]; deguelin [PMID 33512557]; dicrotophos [PMID 28302478]; digitonin [PMID 31404653]; disulfiram [PMID 24690739]; dorsomorphin [PMID 27188386]; doxorubicin [PMID 29803840]; entinostat [PMID 26272509, 27188386]; hemin [PMID 21414390, 37329354]; hydrogen peroxide [PMID 21179406]; hydroquinone [PMID 21414390, 37329354]; manumycin A [PMID 18450646]; mercury dibromide [PMID 26272509, 27188386]; mercury dichloride [PMID 31404653].
GATA2 is affected by methapyrilene [PMID 30157460]; methylisothiazolinone [PMID 31629900]; methylmercury chloride [PMID 28001369]; p-chloromercuribenzoic acid [PMID 26272509, 27188386]; panobinostat [PMID 26272509, 27188386]; phenol [PMID 21414390]; phenylmercury acetate [PMID 26272509, 27188386]; phorbol 13-acetate 12-myristate [PMID 14757314]; pomalidomide [PMID 15292067]; potassium chromate [PMID 22714537]; pyrimidifen [PMID 33512557]; raloxifene hydrochloride [PMID 19429434]; sodium arsenite [PMID 19615344]; tamibarotene [PMID 15498508]; tamoxifen [PMID 14699072, 17555576]; tebufenpyrad [PMID 33512557]; thapsigargin [PMID 22378314]; trichostatin A [PMID 15901671, 17185465, 24935251, 26272509, 27188386]; triclosan [PMID 30510588]; troglitazone [PMID 19140230]; tunicamycin [PMID 22378314]; urethane [PMID 28818685]; valproic acid [PMID 15901671, 23179753, 24383497, 24935251, 26272509, 27188386].
GATA2 is in a complex with HBB; HBG2; HBM; HBP1; KLK3; RORA; TMPRSS2.